# PNMA8A
Organism: Homo sapiens
Identifier: Q86V59
Protein name: Paraneoplastic antigen-like protein 8A

Regulation collected from pathway and interaction resources:
- CREB1 (Cyclic AMP-responsive element-binding protein 1) activates PNMA8A [SPIKE; PMID 20864035]
- AR (Androgen receptor) regulates transcription of PNMA8A [HTRIdb; PMID 20610535]
- Binding partners, no direction known: IKBKG [InnateDB, Lit-BM-17; PMID 20098747]

Intercellular roles and location: intracellular, transmembrane